Possible Homo sapiens genes, matched automatically to the figure's text: CDK6, CDK4, MDM4, MDM2, MYCN, PDK1
Possible Mus musculus genes, matched automatically to the figure's text: Cdk6, Cdk4, Mdm4, Mdm2, Mycn, Pdk1

Caption: Retinoblastoma is characterized by the lack of pRB or the overexpression of MYCN. (A) BET inhibitors target MYCN (blue). (B) Wortmannin, β-lapachone, and paclitaxel target ARF/MDM2-MDMX/p53 (pink). (C) Trichostatin and topotecan target HIF-1 (purple). (D) Celastrol and chebulagic acid target NFκB pathway (green).
Paper: Therapeutic targeting of oncogenic transcription factors by natural products in eye cancer. Michelle G Zhang, et al. Pharmacol Res. 2018 Mar;129:365-374. PMC6176484, F2
Pathway figure: Therapeutic targeting of oncogenic transcription factors by natural products in eye cancer
